Prkn (parkin RBR E3 ubiquitin protein ligase)
Mus musculus, PhosphoSitePlus regulatory sites

Protein type: EC 6.3.2.-; EC 6.3.2.19; Ligase; Translation; Translation regulation; UBIQUITIN LIGASE; Ubiquitin conjugating system; Ubiquitin ligase
UniProt: Q9WVS6

Modified sites with a known effect (3):
- S9 phosphorylation: IVFVRFNsSYGFPVE | domain ubiquitin | function: molecular association, regulation; ubiquitination; intracellular localization; phosphorylation | process: carcinogenesis, inhibited; signaling pathway regulation | protein binding: RIPK3 (induced) | note: binds to RIPK3 disrupting RIPK3-RIPK1 binding, induces RIPK3 ubiquitination, inhibits RIPK3 and MLKL phosphorylation, regulates RIPK3 localization, induces Parkin-RIPK3 pathway | PMID 31358971
- S65 phosphorylation: NCDLEQQsIVHIVQR | domain ubiquitin | function: activity, induced | process: autophagy, induced; cell growth, induced | note: induces mitophagy | PMID 35145192; 35265609; 36217155
- S131 phosphorylation: DTDSKRDsEAARGPV | function: protein stabilization; ubiquitination; enzymatic activity, inhibited | note: decrease DMT1 ubiquitination and increase DMT1 protein stabilization | PMID 32379419
